Reaction: N,N'-diacetylchitobiose (MNXM1106005) + Protein N(pi)-phospho-L-histidine (MNXM90093) = 2 H(+) (MNXM1) + Protein histidine (MNXM3704) + diacetylchitobiose-6'-phosphate (MNXM726813)
Mass and charge balanced.
Compounds:
- N,N'-diacetylchitobiose (MNXM1106005; chebi:28681), C16H28N2O11, charge 0, SMILES CC(=O)N[C@H]1[C@H](O[C@H]2[C@H](O)[C@@H](NC(C)=O)C(O)O[C@@H]2CO)O[C@H](CO)[C@@H](O)[C@@H]1O
- Protein N(pi)-phospho-L-histidine (MNXM90093; keggC:C04261), C7H9N4O5P*2, charge 0, SMILES [*]NC(=O)[C@H](CC1=CN=CN1P(=O)(O)O)NC([*])=O
- H(+) (MNXM1; mnx:PROTON), H, charge 1, SMILES [H+]
- Protein histidine (MNXM3704; keggC:C00615), C7H8N4O2*2, charge 0, SMILES [*]NC(=O)[C@H](CC1=CNC=N1)NC([*])=O
- diacetylchitobiose-6'-phosphate (MNXM726813; chebi:64883), C16H27N2O14P, charge -2, SMILES CC(=O)N[C@H]1[C@H](O[C@H]2[C@H](O)[C@@H](NC(C)=O)C(O)O[C@@H]2CO)O[C@H](COP(=O)([O-])[O-])[C@@H](O)[C@@H]1O

The same reaction in each source database:
- KEGG: Protein N(pi)-phospho-L-histidine + Chitobiose <=> Protein histidine + N,N'-Diacetylchitobiose 6'-phosphate

Names: protein-Npi-phospho-L-histidine:N,N'-diacetylchitobiose 6'-O-phosphotransferase; protein-N(pi)-phosphohistidine--N,N'-diacetylchitobiose phosphotransferase
EC numbers: 2.7.1.196 (protein-N(pi)-phosphohistidine--N,N'-diacetylchitobiose phosphotransferase)
Source identifiers: KEGG R11170
MetaNetX MNXR114468
